microRNA 29b
KEGG ortholog K16996
Symbol: MIR29B

## Pathways
- MicroRNAs in cancer (map05206)
- Chemical carcinogenesis - receptor activation (map05207)

## Functional classification
- KEGG Orthology (KO) > Brite Hierarchies > Protein families: signaling and cellular processes > Exosome
- KEGG Orthology (KO) > Brite Hierarchies > RNA family > Non-coding RNAs
- Exosome > Exosomal RNA > Exosomal RNA of breast milk
- Exosome > Exosomal RNA > Exosomal RNA of saliva
- Non-coding RNAs > Small non-coding RNA > Micro RNA

## Genes in model organisms
- Homo sapiens (human): MIR29B1, MIR29B2
- Mus musculus (house mouse): Mir29b-1, Mir29b-2
- Rattus norvegicus (rat): Mir29b2, Mir29b1
- Danio rerio (zebrafish): dre-mir-29b-1, dre-mir-29b3

## References
- Kriegel AJ et al. The miR-29 family: genomics, cell biology, and relevance to renal and cardiovascular injury. Physiol Genomics 44:237-44 (2012) doi:10.1152/physiolgenomics.00141.2011
